Reaction: 3,3'-Dimethoxydipheno-4,4'-quinone + 5-Phenyl-4E-pentenol + H2O = Reduced 5-hydroperoxypent-1-enylbenzene + 2 guaiacol
Not balanced or not checked.
Compounds:
- 3,3'-Dimethoxydipheno-4,4'-quinone (MNXM163179; sabiorkM:26434), C14H12O4, charge 0, SMILES COC1=C/C(=C2\C=CC(=O)C(OC)=C2)C=CC1=O
- 5-Phenyl-4E-pentenol (MNXM819749; sabiorkM:30951), C11H14O, charge 0, SMILES OCCC/C=C/C1=CC=CC=C1
- H2O (WATER; mnx:WATER), H2O, charge 0, SMILES [H]O[H]
- Reduced 5-hydroperoxypent-1-enylbenzene (MNXM168985; sabiorkM:21208), C11H14O2, charge 0, SMILES OOCCC/C=C/C1=CC=CC=C1
- guaiacol (MNXM731226; chebi:28591), C7H8O2, charge 0, SMILES COC1=CC=CC=C1O

The same reaction in each source database:
- SABIO-RK: 2 Guaiacol + trans-5-Phenyl-4-pentenyl hydroperoxide = H2O + 3,3'-Dimethoxydipheno-4,4'-quinone + 5-Phenyl-4E-pentenol

Names: prostaglandin-endoperoxide synthase
EC numbers: 1.14.99.1 (prostaglandin-endoperoxide synthase)
Source identifiers: SABIO-RK 14936
MetaNetX MNXR172741
